T-Cell Large Granular Lymphocyte Leukemia
Organism: Homo sapiens
Source: DisGeNet, disease

Members (2):
1. STAT3, STAT5B